Targeting Multiple Kinase Pathways. A Change In Paradigm
PMC2875112

Automatic matches of the figure's words to Homo sapiens gene names (unchecked): PTEN, MDM2, GSK3B, BAD
